MNXR187044: reaction in the MetaNetX namespace

Reaction: 12-ethyl-8-propylbacteriochlorophyllide e (MNXM1100411) + 2 5'-deoxyadenosine (MNXM1103313) + 2 L-methionine (MNXM738804) = 12-ethyl-8-propylbacteriochlorophyllide c (MNXM1100882) + 2 S-adenosyl-L-methionine (MNXM1363767) + H2O (WATER)
Not balanced or not checked.
Compounds:
- 12-ethyl-8-propylbacteriochlorophyllide e (MNXM1100411; seedM:cpd31659)
- 5'-deoxyadenosine (MNXM1103313; chebi:17319), C10H13N5O3, charge 0, SMILES C[C@H]1O[C@@H](N2C=NC3=C2N=CN=C3N)[C@H](O)[C@@H]1O
- L-methionine (MNXM738804; chebi:57844), C5H11NO2S, charge 0, SMILES CSCC[C@H]([NH3+])C(=O)[O-]
- 12-ethyl-8-propylbacteriochlorophyllide c (MNXM1100882; seedM:cpd35471)
- S-adenosyl-L-methionine (MNXM1363767; chebi:59789), C15H23N6O5S, charge 1, SMILES C[S+](CC[C@H]([NH3+])C(=O)[O-])C[C@H]1O[C@@H](N2C=NC3=C2N=CN=C3N)[C@H](O)[C@@H]1O
- H2O (WATER; mnx:WATER), H2O, charge 0, SMILES [H]O[H]

The same reaction in each source database:
- ModelSEED rxn46740: H2O + 2 S-Adenosyl-L-methionine + 12-ethyl-8-propylbacteriochlorophyllide c = 2 L-Methionine + 2 H+ + 2 5'-Deoxyadenosine + 12-ethyl-8-propylbacteriochlorophyllide e
